E3 ubiquitin ligase: Prkn (parkin RBR E3 ubiquitin protein ligase)
Species: Rattus norvegicus
Database: UbiBrowser, known E3 ligase substrates
Description: E3 family: RING

Substrates (4):
- Gpr37 (G protein-coupled receptor 37): PMID 22199232
- Aimp2 (aminoacyl tRNA synthetase complex-interacting multifunctional protein 2): PMID 22199232
- Septin5 (septin 5): PMID 22199232
- Prkn (parkin RBR E3 ubiquitin protein ligase): PMID 22199232
